Pathway: terpenoid biosynthesis
Organism: Lotus japonicus (Lotus corniculatus var. japonicus)

Class: Secondary metabolite biosynthesis

Member: Tricyclene synthase EBOS, chloroplastic, gene EBOS, UniProt Q672F7, EC 4.2.3.105, 4.2.3.106
  (2E)-geranyl diphosphate = tricyclene + diphosphate [RHEA:32687] PMID:15310830
  (2E)-geranyl diphosphate = (E)-beta-ocimene + diphosphate [RHEA:32691] PMID:15310830
  Cofactors: Mg(2+), Mn(2+)
  Location: Plastid, chloroplast stroma
  Function: Promotes the emission of terpenes volatile organic compounds (VOC) in response to damage mediated by arthropod herbivores (e.g. Tetranychus urticae), probably to attract natural enemies of the herbivores.
